ZO1-(beta)cadherin-(VE)cadherin-VEGFR2 complex

Organism: Homo sapiens

Subunits:
Cadherin-5 (CDH5, UniProt P33151). Cadherins are calcium dependent cell adhesion proteins. They preferentially interact with themselves in a homophilic manner in connecting cells; cadherins may thus contribute to the sorting of heterogeneous cell types. This cadherin may play a important role in endothelial cell biology through control of the cohesion and organization of the intercellular junctions. It associates with alpha-catenin forming a link to the cytoskeleton
Catenin beta-1 (CTNNB1, UniProt P35222). Involved in signal transduction through the Wnt pathway. Nuclear beta-catenin it involved in transcriptional regulation by association with transcription factors of the TCF/LEF family
Vascular endothelial growth factor receptor 2 (KDR, UniProt P35968), EC 2.7.10.1. Receptor for VEGF or VEGFC. Has a tyrosine-protein kinase activity. The VEGF-kinase ligand/receptor signaling system plays a key role in vascular development and regulation of vascular permeability. In case of HIV-1 infection, the interaction with extracellular viral Tat protein seems to enhance angiogenesis in Kaposi's sarcoma lesions
Tight junction protein ZO-1 (TJP1, UniProt Q07157). The N-terminal may be involved in transducing a signal required for tight junction assembly, while the C-terminal may have specific properties of tight junctions. The alpha domain might be involved in stabilizing junctions. Plays a role in the regulation of cell migration by targeting CDC42BPB to the leading edge of migrating cells.